Relations of Homo sapiens RPL21P37 in Comparative Toxicogenomics Database, through Pathway Commons

RPL21P37 is affected by chloropicrin [PMID 26352163].